EC 2.7.11.36: MASTL-subfamily protein kinase

Other names: greatwall kinase; MASTL; microtubule-associated-subfamily-protein kinase
Class: Transferases (EC 2.-.-.-) > Transferring phosphorus-containing groups (EC 2.7.-.-) > Protein-serine/threonine kinases (EC 2.7.11.-)
Reaction catalysed:
- L-seryl-[protein] + ATP = O-phospho-L-seryl-[protein] + ADP + H(+)
- L-threonyl-[protein] + ATP = O-phospho-L-threonyl-[protein] + ADP + H(+)
Rhea reactions: L-seryl-[protein] + ATP = O-phospho-L-seryl-[protein] + ADP + H(+) (RHEA:17989); L-threonyl-[protein] + ATP = O-phospho-L-threonyl-[protein] + ADP + H(+) (RHEA:46608)
Comments:
- Requires Mg(2+).
- Peptide array data suggest that MASTL prefers to phosphorylate Ser over Thr, followed at position +1 by a bulky hydrophobic (Met, Leu, Phe or Tyr) and with an aromatic residue in the -2 position.
- Its main role in animal systems is in the regulation of mitosis by phosphorylating a conserved site on endosulfine family proteins (ENSA and ARPP-19 in human), causing them to inhibit the protein phosphatase 2A-B55 [protein phosphatase 2A (PP2A) holoenzyme complex containing a B55-family regulatory subunit].
